Organism: Homo sapiens
Category: Metabolite Pathway / Metabolic

## Proteins
Cytochrome P450 3A4 (CYP3A4, P08684)

## Compounds and other labels in the diagram
Liver

## Description
Metabolites of Benfotiamine are predicted with biotransformer.

## References
PMID 35536252, PMID 11181494, PMID 3460094, PMID 3267210

Pathway: Benfotiamine Predicted Metabolism Pathway (SMP0174568, PW176243)